Pathway figure: P53 transcriptional pathway
Paper: The Complexity of Radiation Stress Responses: Analysis by Informatics and Functional Genomics Approaches. Albert J. Fornace, et al. Gene Expr. 1999;7(4-5-6):387-400. PMC6174659, FIG. 1
Automatic matches of the figure's words to Homo sapiens gene names (unchecked): BCL10, ATM, PCNA, IGFBP3, MDM2, EGFR, TGFA, BAX, EGF, ATF3, GML, MAP4, BCL2

Caption: The p53 transcriptional pathway. A simplified scheme is shown for genes regulated by p53. In some cases, such as for GADD45 (), CIP1/W1P1 (), and MDM2 (), p53 binding sites have been identified in regulatory regions of these genes; the inclusion of others, such as PIG] to PIG14 (), is based on induction by p53 expression vectors.
